Category: clc
Organism: Homo sapiens
Source: Surfaceome, functional category of intercellular communication
Parent category: transporter

Members (1):
CLCNKB